NOXO1: innate immunity interactions
Curated in InnateDB. Organism: Homo sapiens.

NOXO1 interacts with NOXA1 (physical association). coimmunoprecipitation, epithelial cell, embryonic kidney cell line, PMID 20110267